Glycine biosynthesis in Klebsiella pneumoniae subsp. pneumoniae (strain ATCC 700721 / MGH 78578)

Class: Amino-acid biosynthesis

Sub-pathway: glycine from L-serine
Step 1 of 1: Serine hydroxymethyltransferase, gene glyA (KPN78578_28250), UniProt A6TCG5, EC 2.1.2.1
  (6R)-5,10-methylene-5,6,7,8-tetrahydrofolate + glycine + H2O = (6S)-5,6,7,8-tetrahydrofolate + L-serine [RHEA:15481]
  Cofactors: pyridoxal 5'-phosphate
  Location: Cytoplasm
  Evidence for the pathway: by sequence model
